A glycan

[Properties]
* Mass: 738.6
* Composition: (Araf)3 (Man)2

The glycan described above: (Araf)3 (Man)2
KEGG glycan G10126

[Cross-references]
* CCSD
* GlyTouCan: G88447KJ
* JCGGDB: JCGG-STR015185
